MNXR136419: Fatty acid biosynthesis (n-C18:0)

Reaction: 7 CO2 + Octadecanoyl-ACP + 16 NADP(+) + 7 ACP + 8 H2O = acetoacetyl-[acp] + 7 Malonyl-acyl-carrierprotein- + 16 NADPH
Not balanced or not checked.
Compounds:
- CO2 (MNXM13; chebi:16526), CO2, charge 0, SMILES O=C=O
- Octadecanoyl-ACP (MNXM162484; seedM:cpd15268)
- NADP(+) (MNXM5; chebi:58349), C21H25N7O17P3, charge -3, SMILES NC(=O)C1=CC=C[N+]([C@@H]2O[C@H](COP(=O)([O-])OP(=O)([O-])OC[C@H]3O[C@@H](N4C=NC5=C4N=CN=C5N)[C@H](OP(=O)([O-])[O-])[C@@H]3O)[C@@H](O)[C@H]2O)=C1
- ACP (MNXM740696; seedM:cpd11493)
- H2O (WATER; mnx:WATER), H2O, charge 0, SMILES [H]O[H]
- acetoacetyl-[acp] (MNXM727386; chebi:2393), C4H5O2S*, charge 0, SMILES [*]SC(=O)CC(C)=O
- Malonyl-acyl-carrierprotein- (MNXM731940; seedM:cpd11492)
- NADPH (MNXM738702; chebi:57783), C21H26N7O17P3, charge -4, SMILES NC(=O)C1=CN([C@@H]2O[C@H](COP(=O)([O-])OP(=O)([O-])OC[C@H]3O[C@@H](N4C=NC5=C4N=CN=C5N)[C@H](OP(=O)([O-])[O-])[C@@H]3O)[C@@H](O)[C@H]2O)C=CC1

The same reaction in each source database:
- ModelSEED rxn10954 (Fatty acid biosynthesis (n-C18:0); C180SN; Fattyacidbiosynthesis-n-C18-0): 16 NADPH + 15 H+ + Acetoacetyl-ACP + 7 Malonyl-acyl-carrierprotein- = 8 H2O + 16 NADP + 7 CO2 + 7 ACP + Octadecanoyl-ACP
